Pathway figure: Schematic representation of the purine biosynthetic pathway in S
Paper: Metabolic Engineering of the Purine Pathway for Riboflavin Production in Ashbya gossypii . Alberto Jiménez, et al. Appl Environ Microbiol. 2005 Oct;71(10):5743-5751. PMC1265981, F1

Caption: Schematic representation of the purine biosynthetic pathway in S. cerevisiae. Black arrows indicate the de novo pathway, and gray arrows indicate the salvage pathways. Numbers indicate the enzymatic activities involved in each step of the pathway. 1, PRPP amidotransferase; 2, phosphoribosylglycinamide synthetase, phosphoribosylglycinamide transformylase, phosphoribosyl-N-formylglycinamidine synthetase, phosphoribosylaminoimidazole synthetase, phosphoribosylaminoimidazole carboxylase, phosphoribosyl-4-succinocarboxamide-5-aminoimidazole synthetase, sAMP lyase, phosphoribosyl-4-carboxamide-5-aminoimidazole transformylase, and IMP cyclohydrolase; 3, IMP dehydrogenase; 4, GMP synthetase; 5, sAMP synthetase; 6, sAMP lyase; 7, hypoxanthine-guanine phosphoribosyltransferase; 8, xanthine phosphoribosyltransferase; 9, adenine phosphoribosyltransferase; 10, adenine deaminase.
